A compound

## Properties
* Formula: C37H66O7
* Exact mass: 622.4809
* Mol weight: 622.91

## Classification
* Lipids > FA  Fatty acyls > FA05 Fatty alcohols
* Lipids > PK  Polyketides > PK03 Annonaceae acetogenins

Name of this compound: Bullatacinone
KEGG compound C08470

## Cross-references
* CAS: 123012-00-0
* PubChem: 10663
* LIPIDMAPS: LMFA05000646
* KNApSAcK: C00001302
* NIKKAJI: J555.940E
